Sntb1 (MGI:MGI:101781)
Organism: Mus musculus
Type: Gene Ontology causal activity model

Annotated activities:
- Sntb1 has protein binding; input Kcnj10 [PMID 15310750]
Other statements:
- Sntb1 (located in synapse) [PMID 10995443]
- Sntb1 (part of protein-containing complex) [PMID 18468998]